Complex: Rab11-Fip2-Reps1 complex
Species: Mus musculus
Database: CORUM
Functions: intracellular protein transport; protein targeting; protein transport; receptor-mediated endocytosis
Cell line: COS
Purification: coimmunoprecipitation
Reference: PMID 12364336

Subunits (2):
- Rab11fip2 (RAB11 family interacting protein 2 (class I)): Putative uncharacterized protein
- Reps1 (RalBP1 associated Eps domain containing protein): RalBP1-associated Eps domain-containing protein 1
